A glycan

Properties:
  Composition: (GalNAc)1 (GlcN)1 (Man)3 (EtN)2 (P)2 (protein)1 (Ino-P)1

Reactions:
  UDP-N-acetyl-D-galactosamine + G13046 <=> UDP + G13350 (R13390)
  UDP-D-galactose + G13350 <=> UDP + G13351 (R13391, EC 2.4.1.62)

Pathways:
  Glycosylphosphatidylinositol (GPI)-anchor biosynthesis (map00563)
  Metabolic pathways (map01100)

Name of this glycan: (GalNAc)1 (GlcN)1 (Man)3 (EtN)2 (P)2 (protein)1 (Ino-P)1
KEGG glycan G13350

References:
  Hirata T et al. Identification of a Golgi GPI-N-acetylgalactosamine transferase with tandem transmembrane regions in the catalytic domain. Nat Commun 9:405 (2018) PMID:29374258
